L-histidine degradation into L-glutamate in Xanthomonas oryzae pv. oryzae (strain MAFF 311018)

Class: Amino-acid degradation

Sub-pathway: N-formimidoyl-L-glutamate from L-histidine
Step 3 of 3: Imidazolonepropionase, gene hutI (XOO2277), UniProt Q2P345, EC 3.5.2.7
  4-imidazolone-5-propanoate + H2O = N-formimidoyl-L-glutamate [RHEA:23660]
  Cofactors: Zn(2+), Fe(3+)
  Location: Cytoplasm
  Function: Catalyzes the hydrolytic cleavage of the carbon-nitrogen bond in imidazolone-5-propanoate to yield N-formimidoyl-L-glutamate. It is the third step in the universal histidine degradation pathway.
  Evidence for the pathway: by sequence model
